L-proline biosynthesis in Methylobacterium radiotolerans (strain ATCC 27329 / DSM 1819 / JCM 2831 / NBRC 15690 / NCIMB 10815 / 0-1)

Class: Amino-acid biosynthesis

Sub-pathway: L-glutamate 5-semialdehyde from L-glutamate
Step 2 of 2: Gamma-glutamyl phosphate reductase, gene proA (Mrad2831_0103), UniProt B1M695, EC 1.2.1.41
  L-glutamate 5-semialdehyde + phosphate + NADP(+) = L-glutamyl 5-phosphate + NADPH + H(+) [RHEA:19541]
  Location: Cytoplasm
  Evidence for the pathway: by sequence model
